Protein lipoylation via endogenous pathway in Methylocella silvestris (strain DSM 15510 / CIP 108128 / LMG 27833 / NCIMB 13906 / BL2)

Class: Protein modification

Sub-pathway: protein N(6)-(lipoyl)lysine from octanoyl-[acyl-carrier-protein]
Step 2 of 2: Lipoyl synthase, gene lipA (Msil_0523), UniProt B8EJU1, EC 2.8.1.8
  [[Fe-S] cluster scaffold protein carrying a second [4Fe-4S](2+) cluster] + N(6)-octanoyl-L-lysyl-[protein] + 2 oxidized [2Fe-2S]-[ferredoxin] + 2 S-adenosyl-L-methionine + 4 H(+) = [[Fe-S] cluster scaffold protein] + N(6)-[(R)-dihydrolipoyl]-L-lysyl-[protein] + 4 Fe(3+) + 2 hydrogen sulfide + 2 5'-deoxyadenosine + 2 L-methionine + 2 reduced [2Fe-2S]-[ferredoxin] [RHEA:16585]
  Cofactors: [4Fe-4S] cluster
  Location: Cytoplasm
  Evidence for the pathway: by sequence model
